RSV chemokine CX3C homolog
KEGG ortholog K22613
Symbol: vCX3C

Functional classification
- KEGG Orthology (KO) > Brite Hierarchies > Viral protein families > Viral proteins
- Viral proteins > -ssRNA viruses > Human respiratory syncytial virus (Human orthopneumovirus)
- Virus entry [br03220.html] > Viral entry protein - human receptor protein interactions
- Virus entry [br03220.html] > Viral entry protein - non-protein receptor interactions

References
- Satake M et al. Respiratory syncytial virus envelope glycoprotein (G) has a novel structure. Nucleic Acids Res 13:7795-812 (1985) PMID:4069997
- Wertz GW et al. Nucleotide sequence of the G protein gene of human respiratory syncytial virus reveals an unusual type of viral membrane protein. Proc Natl Acad Sci U S A 82:4075-9 (1985) PMID:3858865
- Tripp RA et al. CX3C chemokine mimicry by respiratory syncytial virus G glycoprotein. Nat Immunol 2:732-8 (2001) doi:10.1038/90675
